Organism: Homo sapiens
Source: CellChatDB v2

Ligand -> receptor pairs (+ joins subunits):
- CD6 -> ALCAM (cell-cell contact; PMID 23602662)

Ligand-side genes: CD6 (T-cell differentiation antigen CD6)
Receptor genes: ALCAM (CD166 antigen)

Signalling family: CD6 signalling